# GF-RTK-RAS-PI3K signaling pathway
KEGG network element N01658, Homo sapiens
Type: Reference

[Definition]
GF -> RTK -> GRB2 -> SOS -> RAS -> PI3K -> PIP3 -> AKT

[Steps]
1. GF (EGF, TGFA, EREG, AREG, NRG1, NRG2, NRG3, NRG4, FGF1, FGF2, FGF3, FGF4, FGF17, FGF6, FGF7, FGF8, FGF9, FGF10, FGF16, FGF5, FGF18, FGF20, FGF22, FGF19, FGF21, FGF23, NGF, BDNF, NTF3, NTF4, INS, IGF1, IGF2, PDGFA, PDGFB, PDGFC, PDGFD, CSF1, KITLG, FLT3LG, VEGFA, VEGFB, PGF, VEGFC, VEGFD, HGF, ANGPT1, ANGPT2, ANGPT4, EFNA1, EFNA2, EFNA3, EFNA4, EFNA5) activates RTK (EGFR, ERBB2, ERBB3, ERBB4, FGFR1, FGFR2, FGFR3, FGFR4, NGFR, NTRK1, NTRK2, INSR, IGF1R, PDGFRA, PDGFRB, CSF1R, KIT, FLT3, FLT1, FLT4, KDR, MET, TEK, EPHA2).
2. RTK activates GRB2.
3. GRB2 activates SOS (SOS1, SOS2).
4. SOS activates RAS (HRAS, KRAS, NRAS).
5. RAS activates PI3K ((PIK3CA, PIK3CB, PIK3CD)+(PIK3R1, PIK3R2, PIK3R3)).
6. PI3K leads to PIP3 (Phosphatidylinositol-3, 4, 5-trisphosphate).
7. PIP3 activates AKT (AKT1, AKT2, AKT3).

[Metabolites]
* Phosphatidylinositol-3,4,5-trisphosphate (C05981)

[Genes]
* EGF; epidermal growth factor (GeneID 1950)
* TGFA; transforming growth factor alpha (GeneID 7039)
* EREG; epiregulin (GeneID 2069)
* AREG; amphiregulin (GeneID 374)
* NRG1; neuregulin 1 (GeneID 3084)
* NRG2; neuregulin 2 (GeneID 9542)
* NRG3; neuregulin 3 (GeneID 10718)
* NRG4; neuregulin 4 (GeneID 145957)
* FGF1; fibroblast growth factor 1 (GeneID 2246)
* FGF2; fibroblast growth factor 2 (GeneID 2247)
* FGF3; fibroblast growth factor 3 (GeneID 2248)
* FGF4; fibroblast growth factor 4 (GeneID 2249)
* FGF17; fibroblast growth factor 17 (GeneID 8822)
* FGF6; fibroblast growth factor 6 (GeneID 2251)
* FGF7; fibroblast growth factor 7 (GeneID 2252)
* FGF8; fibroblast growth factor 8 (GeneID 2253)
* FGF9; fibroblast growth factor 9 (GeneID 2254)
* FGF10; fibroblast growth factor 10 (GeneID 2255)
* FGF16; fibroblast growth factor 16 (GeneID 8823)
* FGF5; fibroblast growth factor 5 (GeneID 2250)
* FGF18; fibroblast growth factor 18 (GeneID 8817)
* FGF20; fibroblast growth factor 20 (GeneID 26281)
* FGF22; fibroblast growth factor 22 (GeneID 27006)
* FGF19; fibroblast growth factor 19 (GeneID 9965)
* FGF21; fibroblast growth factor 21 (GeneID 26291)
* FGF23; fibroblast growth factor 23 (GeneID 8074)
* NGF; nerve growth factor (GeneID 4803)
* BDNF; brain derived neurotrophic factor (GeneID 627)
* NTF3; neurotrophin 3 (GeneID 4908)
* NTF4; neurotrophin 4 (GeneID 4909)
* INS; insulin (GeneID 3630)
* IGF1; insulin like growth factor 1 (GeneID 3479)
* IGF2; insulin like growth factor 2 (GeneID 3481)
* PDGFA; platelet derived growth factor subunit A (GeneID 5154)
* PDGFB; platelet derived growth factor subunit B (GeneID 5155)
* PDGFC; platelet derived growth factor C (GeneID 56034)
* PDGFD; platelet derived growth factor D (GeneID 80310)
* CSF1; colony stimulating factor 1 (GeneID 1435)
* KITLG; KIT ligand (GeneID 4254)
* FLT3LG; fms related receptor tyrosine kinase 3 ligand (GeneID 2323)
* VEGFA; vascular endothelial growth factor A (GeneID 7422)
* VEGFB; vascular endothelial growth factor B (GeneID 7423)
* PGF; placental growth factor (GeneID 5228)
* VEGFC; vascular endothelial growth factor C (GeneID 7424)
* VEGFD; vascular endothelial growth factor D (GeneID 2277)
* HGF; hepatocyte growth factor (GeneID 3082)
* ANGPT1; angiopoietin 1 (GeneID 284)
* ANGPT2; angiopoietin 2 (GeneID 285)
* ANGPT4; angiopoietin 4 (GeneID 51378)
* EFNA1; ephrin A1 (GeneID 1942)
* EFNA2; ephrin A2 (GeneID 1943)
* EFNA3; ephrin A3 (GeneID 1944)
* EFNA4; ephrin A4 (GeneID 1945)
* EFNA5; ephrin A5 (GeneID 1946)
* EGFR; epidermal growth factor receptor (GeneID 1956)
* ERBB2; erb-b2 receptor tyrosine kinase 2 (GeneID 2064)
* ERBB3; erb-b2 receptor tyrosine kinase 3 (GeneID 2065)
* ERBB4; erb-b2 receptor tyrosine kinase 4 (GeneID 2066)
* FGFR1; fibroblast growth factor receptor 1 (GeneID 2260)
* FGFR2; fibroblast growth factor receptor 2 (GeneID 2263)
* FGFR3; fibroblast growth factor receptor 3 (GeneID 2261)
* FGFR4; fibroblast growth factor receptor 4 (GeneID 2264)
* NGFR; nerve growth factor receptor (GeneID 4804)
* NTRK1; neurotrophic receptor tyrosine kinase 1 (GeneID 4914)
* NTRK2; neurotrophic receptor tyrosine kinase 2 (GeneID 4915)
* INSR; insulin receptor (GeneID 3643)
* IGF1R; insulin like growth factor 1 receptor (GeneID 3480)
* PDGFRA; platelet derived growth factor receptor alpha (GeneID 5156)
* PDGFRB; platelet derived growth factor receptor beta (GeneID 5159)
* CSF1R; colony stimulating factor 1 receptor (GeneID 1436)
* KIT; KIT proto-oncogene, receptor tyrosine kinase (GeneID 3815)
* FLT3; fms related receptor tyrosine kinase 3 (GeneID 2322)
* FLT1; fms related receptor tyrosine kinase 1 (GeneID 2321)
* FLT4; fms related receptor tyrosine kinase 4 (GeneID 2324)
* KDR; kinase insert domain receptor (GeneID 3791)
* MET; MET proto-oncogene, receptor tyrosine kinase (GeneID 4233)
* TEK; TEK receptor tyrosine kinase (GeneID 7010)
* EPHA2; EPH receptor A2 (GeneID 1969)
* GRB2; growth factor receptor bound protein 2 (GeneID 2885)
* SOS1; SOS Ras/Rac guanine nucleotide exchange factor 1 (GeneID 6654)
* SOS2; SOS Ras/Rho guanine nucleotide exchange factor 2 (GeneID 6655)
* HRAS; HRas proto-oncogene, GTPase (GeneID 3265)
* KRAS; KRAS proto-oncogene, GTPase (GeneID 3845)
* NRAS; NRAS proto-oncogene, GTPase (GeneID 4893)
* PIK3CA; phosphatidylinositol-4,5-bisphosphate 3-kinase catalytic subunit alpha (GeneID 5290)
* PIK3CB; phosphatidylinositol-4,5-bisphosphate 3-kinase catalytic subunit beta (GeneID 5291)
* PIK3CD; phosphatidylinositol-4,5-bisphosphate 3-kinase catalytic subunit delta (GeneID 5293)
* PIK3R1; phosphoinositide-3-kinase regulatory subunit 1 (GeneID 5295)
* PIK3R2; phosphoinositide-3-kinase regulatory subunit 2 (GeneID 5296)
* PIK3R3; phosphoinositide-3-kinase regulatory subunit 3 (GeneID 8503)
* AKT1; AKT serine/threonine kinase 1 (GeneID 207)
* AKT2; AKT serine/threonine kinase 2 (GeneID 208)
* AKT3; AKT serine/threonine kinase 3 (GeneID 10000)

[Network maps]
* PI3K signaling (nt06530)

[Pathways]
* PI3K-Akt signaling pathway (hsa04151)

[References]
* Wymann MP and Pirola L. Structure and function of phosphoinositide 3-kinases. Biochim Biophys Acta 1436:127-50 (1998) PMID:9838078
* Buchanan CM et al. For Better or Worse: The Potential for Dose Limiting the On-Target Toxicity of PI 3-Kinase Inhibitors. Biomolecules 9:402 (2019) doi:10.3390/biom9090402
* Makker A et al. PI3K/PTEN/Akt and TSC/mTOR signaling pathways, ovarian dysfunction, and infertility: an update. J Mol Endocrinol 53:R103-18 (2014) doi:10.1530/JME-14-0220
